cucurbitacin biosynthesis

Organisms with evidence: Cucurbita pepo
Source: MetaCyc
The source copy stores no step order; order and directions below are inferred from shared metabolites.

Identifier: PWY-8434
Pathway class: Triterpenoid Biosynthesis
Expected taxonomic range: Viridiplantae

Reactions in order:
1. (3S)-2,3-epoxy-2,3-dihydrosqualene => cucurbitadienol (EC 5.4.99.33; RXN-12327)
   enzyme: cucurbitadienol synthase [Cucurbita pepo], encoded by CPQ (Q6BE24)
2. cucurbitadienol + 2 reduced [NADPH-hemoprotein reductase] + 2 oxygen => 11-oxocucurbitadienol + 2 oxidized [NADPH-hemoprotein reductase] + 3 H2O (EC 1.14.14.71; RXN-18955)
   enzyme: cucurbitadienol 11-hydroxylase, gene not recorded
3. reaction without a stored equation (RXN-23682)
4. 19-hydroxycucurbitadienol + a reduced [NADPH-hemoprotein reductase] + oxygen => 19,25-dihydroxycucurbitadienol + an oxidized [NADPH-hemoprotein reductase] + H2O (EC 1.14.14; RXN-23683)
   enzyme: 19-hydroxycucurbitadienol 25-hydroxylase, gene not recorded
5. acetyl-CoA + deacetyl-cucurbitacin C => cucurbitacin C + coenzyme A (EC 2.3.1; RXN-23684)
   enzyme: deacetyl-cucurbitacin C acetyltransferase, gene not recorded
6. reaction without a stored equation (RXN-23685)
7. reaction without a stored equation (RXN-23686)
8. reaction without a stored equation (RXN-23687)
9. reaction without a stored equation (RXN-23680)
10. reaction without a stored equation (RXN-23688)
11. reaction without a stored equation (RXN-23689)
12. reaction without a stored equation (RXN-23695)
13. reaction without a stored equation (RXN-23681)
14. reaction without a stored equation (RXN-23696)

Genes (1): CPQ
